Pathway: phospholipid metabolism
Organism: Escherichia coli O17:K52:H18 (strain UMN026 / ExPEC)

Class: Lipid metabolism

Member: Phosphate acyltransferase, gene plsX (ECUMN_1265), UniProt B7NAW6, EC 2.3.1.274
  a fatty acyl-[ACP] + phosphate = an acyl phosphate + holo-[ACP] [RHEA:42292]
  Location: Cytoplasm
  Function: Catalyzes the reversible formation of acyl-phosphate (acyl-PO(4)) from acyl-[acyl-carrier-protein] (acyl-ACP). This enzyme utilizes acyl-ACP as fatty acyl donor, but not acyl-CoA.
  Evidence for the pathway: by sequence model
Member: Glycerol-3-phosphate acyltransferase, gene plsY (ECUMN_3542), UniProt B7ND48, EC 2.3.1.15, 2.3.1.n5
  sn-glycerol 3-phosphate + an acyl-CoA = a 1-acyl-sn-glycero-3-phosphate + CoA [RHEA:15325]
  a fatty acyl-[ACP] + sn-glycerol 3-phosphate = a 1-acyl-sn-glycero-3-phosphate + holo-[ACP] [RHEA:42300]
  Location: Cell inner membrane; Multi-pass membrane protein
  Evidence for the pathway: by sequence model
